A KEGG ortholog group

## Pathways
- Other glycan degradation (map00511)

## Functional classification
- Enzymes > 3. Hydrolases > 3.2  Glycosylases > 3.2.1  Glycosidases, i.e. enzymes that hydrolyse O- and S-glycosyl compounds > 3.2.1.51  alpha-L-fucosidase

The ortholog described above: alpha-L-fucosidase 2
KEGG ortholog K15923
Symbol: AXY8, FUC95A, afcA
EC: 3.2.1.51

## Genes in model organisms
- Arabidopsis thaliana (thale cress): FUC95A
- Oryza sativa japonica (Japanese rice): 107275619, 9269624

## Cross-references
- GO: 0047513
- CAZy: GH95

## References
- Gunl M et al. AXY8 encodes an alpha-fucosidase, underscoring the importance of apoplastic metabolism on the fine structure of Arabidopsis cell wall polysaccharides. Plant Cell 23:4025-40 (2011) doi:10.1105/tpc.111.089193
